Organism: Homo sapiens
Source: CORUM
Cell line: HEK 293T cells
Purification: affinity chromatography technology
Reference: PMID 10485843

Subunits (3):
- SKI (SKI proto-oncogene): Ski oncogene
- SKIL (SKI like proto-oncogene): Ski-like protein
- SMAD4 (SMAD family member 4): Mothers against decapentaplegic homolog 4

Complex: SMAD4-SNO-SKI complex
Ski and Sno associate predominantly with the MH2 domain of SMAD4.
Functions: DNA binding; nucleus; regulation of DNA-templated transcription; transforming growth factor beta receptor signaling pathway; regulation of RNA biosynthetic process
